KIAA1984: innate immunity interactions
Curated in InnateDB. Organism: Homo sapiens.

ZMYND19 interacts with KIAA1984 (physical association). anti tag coimmunoprecipitation, epithelial cell, embryonic kidney cell line, PMID 26186194